Caption: The miRNA biosynthetic and processing pathway is diagrammed to illustrate the stages at which different genetic disruptions can be made. While genetic knock-out (KO) by random or targeted disruption of miRNA eliminates expression completely, such mutations offer conditional loss-of-function only in conjunction with other systems (e.g. mosaic technologies such as Cre-loxP, Flip-FRT, etc.). Antisense oligonucleotides (e.g. LNA morpholino) can block miRNA processing at the pri-miRNA stage to prevent processing to the pre-miRNA form, or later at the level of mature miRNA. Disruption of the Drosha/Pasha microprocessor also prevents formation of pre-miRNA, whereas disruption of Dicer block subsequent formation of mature miRNA. Finally, several genetically encoded antagomer techniques can compete with miRNA or target gene mRNAs to reduce the level of mature miRNAs or the number of miRNA-mRNA complexes. The most widely tested techniques are miRNA sponges (SP), tough decoys (TuD) and target protectors (TP).
Paper: microRNAs Shape the Neuronal Landscape. Elizabeth McNeill, et al. Neuron. ;75(3):363-379. PMC3441179, Figure 4
Pathway figure: microRNAs Shape the Neuronal Landscape
